Casein kinase I homolog 1 (YCK1, UniProt P23291)

Organism: Saccharomyces cerevisiae S288C
EC: 2.7.11.1

Regulation:
Casein kinase I homolog 1 inhibits (-) Phosphorylated pheromone alpha factor receptor
Casein kinase I homolog 1 inhibits (-) Phosphorylated pheromone a factor receptor

Function:
Palmitoylated plasma membrane-bound casein kinase I (CK1) isoform; shares redundant functions with Yck2p in morphogenesis, proper septin assembly, endocytic trafficking, and glucose sensing; stabilized by Sod1p binding in the presence of glucose and oxygen, causing glucose repression of respiratory metabolism; YCK1 has a paralog, YCK2, that arose from the whole genome duplication. - SGD